Type: complex
Organism: Homo sapiens

Targets:
[this complex] is a component of hb:hp (complex). PMID 11854029

Regulator: Hemoglobin
Identifier: SIGNOR-C209
Members: HBB, HBA1